Organism: Saccharolobus islandicus (strain M.16.4 / Kamchatka #3) (Sulfolobus islandicus)

Sub-pathway: agmatine from L-arginine
Step 1 of 1: Arginine decarboxylase proenzyme, gene M164_1585, UniProt C4KHX2, EC 4.1.1.19
  L-arginine + H(+) = agmatine + CO2 [RHEA:17641]
  Cofactors: pyruvate
  Function: Specifically catalyzes the decarboxylation of L-arginine to agmatine. Has no S-adenosylmethionine decarboxylase (AdoMetDC) activity.
  Evidence for the pathway: by sequence model

Pathway: agmatine biosynthesis (amine and polyamine biosynthesis) in Saccharolobus islandicus (strain M.16.4 / Kamchatka #3) (Sulfolobus islandicus).
